# Periodic genes peaking at 30 to 39% of the cell cycle

Organism: Saccharomyces cerevisiae S288C
Source: Cyclebase 3.0 (Santos et al. 2015, PMID:25378319)

Peak time is given as a percentage of the cycle, counted from cell division.

Genes (53):
- FDO1 (Fdo1p): (rank 406, peak 33%)
- PGM1 (phosphoglucomutase PGM1): (rank 575, peak 31%)
- SLY41 (Sly41p): (rank 511, peak 33%)
- HTB1 (histone H2B): (rank 26, peak 39%)
- WSC2 (Wsc2p): (rank 59, peak 38%)
- KAR3 (Kar3p): (rank 400, peak 39%)
- SPC98 (Spc98p): (rank 124, peak 39%)
- SPC97 (gamma-tubulin-complex subunit SPC97): (rank 272, peak 34%)
- EMP24 (Emp24p): (rank 347, peak 35%)
- WHI5 (transcriptional repressor WHI5): (rank 246, peak 34%)
- ELO3 (fatty acid elongase ELO3): (rank 420, peak 34%)
- PMT4 (dolichyl-phosphate-mannose-protein mannosyltransferase): (rank 424, peak 37%)
- HHT2 (histone H3): (rank 51, peak 38%)
- CSR1 (Csr1p): (rank 391, peak 33%)
- NUD1 (Nud1p): (rank 308, peak 36%)
- PMT1 (dolichyl-phosphate-mannose-protein mannosyltransferase PMT1): (rank 327, peak 30%)
- SWI6 (transcriptional regulator SWI6): (rank 460, peak 37%)
- HTA1 (histone H2A): (rank 30, peak 39%)
- TOP2 (DNA topoisomerase 2): (rank 360, peak 34%)
- VRG4 (GDP-mannose transporter): (rank 369, peak 37%)
- HHF1 (histone H4): (rank 66, peak 39%)
- YDR222W (uncharacterized protein): (rank 350, peak 36%)
- ALK2 (protein kinase ALK2): (rank 192, peak 35%)
- ALG2 (GDP-Man:Man(1)GlcNAc(2)-PP-dolichol alpha-1,3-mannosyltransferase): (rank 490, peak 37%)
- ISR1 (putative protein kinase ISR1): (rank 273, peak 33%)
- SPC34 (Spc34p): (rank 343, peak 38%)
- PSA1 (mannose-1-phosphate guanylyltransferase): (rank 85, peak 35%)
- CBF2 (Cbf2p): (rank 331, peak 35%)
- PAC11 (dynein intermediate chain): (rank 283, peak 33%)
- SCW10 (putative family 17 glucosidase): (rank 162, peak 30%)
- PDS1 (securin): (rank 39, peak 33%)
- LAC1 (sphingosine N-acyltransferase LAC1): (rank 127, peak 35%)
- SPC110 (Spc110p): (rank 401, peak 35%)
- SHE1 (She1p): (rank 305, peak 35%)
- EXG2 (glucan exo-1,3-beta-glucosidase): (rank 411, peak 38%)
- HHF2 (histone H4): (rank 42, peak 37%)
- EXG1 (glucan 1,3-beta-glucosidase): (rank 513, peak 32%)
- PMI40 (mannose-6-phosphate isomerase PMI40): (rank 73, peak 36%)
- GAS1 (1,3-beta-glucanosyltransferase GAS1): (rank 251, peak 35%)
- SPA2 (Spa2p): (rank 275, peak 32%)
- CIN8 (kinesin motor protein CIN8): (rank 177, peak 38%)
- HTB2 (histone H2B): (rank 19, peak 39%)
- HHO1 (histone H1): (rank 18, peak 38%)
- FKS1 (1,3-beta-D-glucan synthase): (rank 266, peak 32%)
- HHT1 (histone H3): (rank 33, peak 38%)
- ERV25 (Erv25p): (rank 498, peak 34%)
- PMT2 (dolichyl-phosphate-mannose-protein mannosyltransferase PMT2): (rank 367, peak 37%)
- ERP2 (Erp2p): (rank 435, peak 36%)
- SPC105 (kinetochore-microtubule binding complex subunit SPC105): (rank 518, peak 36%)
- MSB2 (Msb2p): (rank 196, peak 35%)
- GIC1 (Gic1p): (rank 150, peak 39%)
- BNI5 (Bni5p): (rank 253, peak 35%)
- LPX1 (triglyceride lipase): (rank 223, peak 34%)

Parent terms: is a Cell-cycle periodic genes (top 600 by Cyclebase rank)
